# MAP7 domain-containing protein 2
KEGG ortholog K24203
Symbol: MAP7D2

[Genes in model organisms]
Homo sapiens (human): MAP7D2
Rattus norvegicus (rat): Map7d2
